L-proline biosynthesis in Dehalococcoides mccartyi (strain ATCC BAA-2100 / JCM 16839 / KCTC 5957 / BAV1)

Class: Amino-acid biosynthesis

Sub-pathway: L-glutamate 5-semialdehyde from L-glutamate
Step 1 of 2: Glutamate 5-kinase, gene proB (DehaBAV1_1093), UniProt A5FQ55, EC 2.7.2.11
  L-glutamate + ATP = L-glutamyl 5-phosphate + ADP [RHEA:14877]
  Location: Cytoplasm
  Function: Catalyzes the transfer of a phosphate group to glutamate to form L-glutamate 5-phosphate.
  Evidence for the pathway: by sequence model
Step 2 of 2: Gamma-glutamyl phosphate reductase, gene proA (DehaBAV1_1099), UniProt A5FQ48, EC 1.2.1.41
  L-glutamate 5-semialdehyde + phosphate + NADP(+) = L-glutamyl 5-phosphate + NADPH + H(+) [RHEA:19541]
  Location: Cytoplasm
  Evidence for the pathway: by sequence model
